Acheiropodia
KEGG disease H00629
Category: Congenital malformation

Acheiropodia is an extremely rare, severe congenital malformation caused by LMBR1 deletion. Patients show malformed upper and lower extremities with amputation of distal limbs and aplasia of hands and feet. It is inherited as an autosomal recessive trait.

## Genes
* (ACHP) LMBR1 (limb development membrane protein 1)

## Classification
* Human diseases in ICD-11 classification > 20 Developmental anomalies > Structural developmental anomalies primarily affecting one body system > Structural developmental anomalies of the skeleton > LB9B  Reduction defects of upper and lower limbs

## Cross-references
* ICD-11: LB9B
* MeSH: C536014
* OMIM: 200500

## References
* Marcallo FA et al. Genetics of acheiropodia ("the handless and footless families of Brazil"): XI. Pathologic aspects. Am J Med Genet 4:287-91 (1979) PMID:517582
* Freire-Maia A. Historical note: the extraordinary handless and footless families of Brazil - 50 years of acheiropodia. Am J Med Genet 9:31-41 (1981) PMID:7018242
* Ianakiev P et al. Acheiropodia is caused by a genomic deletion in C7orf2, the human orthologue of the Lmbr1 gene. Am J Hum Genet 68:38-45 (2001) PMID:11090342 [ACHP]
